Siroheme biosynthesis in Shigella boydii serotype 4 (strain Sb227)

Class: Porphyrin-containing compound metabolism

Sub-pathway: precorrin-2 from uroporphyrinogen III
Step 1 of 1: Siroheme synthase, gene cysG (SBO_3350), UniProt Q31VS0, EC 2.1.1.107, 1.3.1.76, 4.99.1.4
  uroporphyrinogen III + 2 S-adenosyl-L-methionine = precorrin-2 + 2 S-adenosyl-L-homocysteine + H(+) [RHEA:32459]
  precorrin-2 + NAD(+) = sirohydrochlorin + NADH + 2 H(+) [RHEA:15613]
  siroheme + 2 H(+) = sirohydrochlorin + Fe(2+) [RHEA:24360]
  Function: Multifunctional enzyme that catalyzes the SAM-dependent methylations of uroporphyrinogen III at position C-2 and C-7 to form precorrin-2 via precorrin-1. Then it catalyzes the NAD-dependent ring dehydrogenation of precorrin-2 to yield sirohydrochlorin. Finally, it catalyzes the ferrochelation of sirohydrochlorin to yield siroheme.
  Evidence for the pathway: by sequence model

Sub-pathway: sirohydrochlorin from precorrin-2
Step 1 of 1: Siroheme synthase, gene cysG (SBO_3350), UniProt Q31VS0, EC 2.1.1.107, 1.3.1.76, 4.99.1.4
  uroporphyrinogen III + 2 S-adenosyl-L-methionine = precorrin-2 + 2 S-adenosyl-L-homocysteine + H(+) [RHEA:32459]
  precorrin-2 + NAD(+) = sirohydrochlorin + NADH + 2 H(+) [RHEA:15613]
  siroheme + 2 H(+) = sirohydrochlorin + Fe(2+) [RHEA:24360]
  Function: Multifunctional enzyme that catalyzes the SAM-dependent methylations of uroporphyrinogen III at position C-2 and C-7 to form precorrin-2 via precorrin-1. Then it catalyzes the NAD-dependent ring dehydrogenation of precorrin-2 to yield sirohydrochlorin. Finally, it catalyzes the ferrochelation of sirohydrochlorin to yield siroheme.
  Evidence for the pathway: by sequence model

Sub-pathway: siroheme from sirohydrochlorin
Step 1 of 1: Siroheme synthase, gene cysG (SBO_3350), UniProt Q31VS0, EC 2.1.1.107, 1.3.1.76, 4.99.1.4
  uroporphyrinogen III + 2 S-adenosyl-L-methionine = precorrin-2 + 2 S-adenosyl-L-homocysteine + H(+) [RHEA:32459]
  precorrin-2 + NAD(+) = sirohydrochlorin + NADH + 2 H(+) [RHEA:15613]
  siroheme + 2 H(+) = sirohydrochlorin + Fe(2+) [RHEA:24360]
  Evidence for the pathway: by sequence model
